# MAF (MAF bZIP transcription factor)

Organism: Homo sapiens
Source: CollecTRI
Content: signed transcription factor to target gene interactions collected from curated and text-mined resources

Activated targets (20):
- ANPEP (alanyl aminopeptidase, membrane): ExTRI, GEREDB, Pavlidis2021; PMID 17897790, 9566892
- CCN2 (cellular communication network factor 2): ExTRI, NTNU curated; PMID 16343439
- CCND2 (cyclin D2): ExTRI, Pavlidis2021, TRRUST; PMID 14998494, 15755896, 17875808, 21163924
- CCR1 (C-C motif chemokine receptor 1): Pavlidis2021; PMID 14998494
- CD4 (CD4 molecule): ExTRI, GEREDB; PMID 15495158, 19414776, 21244576, 22875803
- CD8A (CD8 subunit alpha): GEREDB; PMID 19414776
- COL2A1 (collagen type II alpha 1 chain): GEREDB; PMID 12381733
- CRYAA (crystallin alpha A): ExTRI, GEREDB, Pavlidis2021; PMID 12081646, 16023139, 16675956, 17467007
- CSF2 (colony stimulating factor 2): ExTRI, GEREDB; PMID 17507085
- GCG (glucagon): ExTRI, NTNU curated; PMID 11457839, 14765989, 17263687, 17901057, 19223471, 20592023, 21824254
- IL10 (interleukin 10): CytReg, ExTRI, GEREDB, Pavlidis2021; PMID 15749884, 19090621, 19414776, 19564345, 20676092, 20676095, 28166218
- IL21 (interleukin 21): CytReg, GEREDB; PMID 19098919, 20676095
- IL4 (interleukin 4): CytReg, ExTRI, Pavlidis2021, TRRUST; PMID 11956291, 14688382, 15495158, 15728480, 15832295, 16498264, 17057718, 17507085, 18167455, 19348920, 19553542, 22798672 and 8 more
- IL5 (interleukin 5): ExTRI, GEREDB, TRRUST; PMID 11295643, 15187104, 16498264, 17032631, 17507085
- INS (insulin): ExTRI, GEREDB, Pavlidis2021; PMID 14765989, 15899886, 16780794, 17569705
- ITGB7 (integrin subunit beta 7): DoRothEA-A, HTRI, Pavlidis2021, TRRUST; PMID 14998494, 17490615
- LALBA (lactalbumin alpha): DoRothEA-A; PMID 1328867
- MAF (MAF bZIP transcription factor): ExTRI, Pavlidis2021; PMID 11222774, 11842109, 21998302
- MMP13 (matrix metallopeptidase 13): DoRothEA-A, ExTRI, HTRI, SIGNOR, TRRUST; PMID 20067416
- TP53 (tumor protein p53): ExTRI, Pavlidis2021; PMID 10747965, 12149651

Repressed targets (1):
- BCL2 (BCL2 apoptosis regulator): ExTRI, GEREDB; PMID 17823980, 19476513

Targets with no sign in the literature, counted as activated by default (44):
- PKD2 (polycystin 2, transient receptor potential cation channel): ExTRI; PMID 19223471, 20592023
- TAL1 (TAL bHLH transcription factor 1, erythroid differentiation factor): ExTRI; PMID 23698277
- CRYGD (crystallin gamma D): ExTRI; PMID 11842109
- UBC (ubiquitin C): ExTRI; PMID 17875808
- SPARC (secreted protein acidic and cysteine rich): ExTRI; PMID 11042689
- PDX1 (pancreatic and duodenal homeobox 1): Pavlidis2021; PMID 12551916
- MORF4L1 (mortality factor 4 like 1): ExTRI; PMID 12397079
- GSTK1 (glutathione S-transferase kappa 1): ExTRI; PMID 12149651
- CARD11 (caspase recruitment domain family member 11): ExTRI; PMID 24345681
- HAL (histidine ammonia-lyase): ExTRI; PMID 23898043
- CDKN1B (cyclin dependent kinase inhibitor 1B): ExTRI; PMID 17428264
- NQO1 (NAD(P)H quinone dehydrogenase 1): ExTRI; PMID 12149651
- HMOX1 (heme oxygenase 1): ExTRI, NTNU curated; PMID 14747657
- IL22 (interleukin 22): ExTRI; PMID 22001828
- GCLC (glutamate-cysteine ligase catalytic subunit): TRRUST; PMID 16054171
- IFNG (interferon gamma): ExTRI; PMID 11970994
- CASP6 (caspase 6): ExTRI; PMID 19476513
- ADGRE1 (adhesion G protein-coupled receptor E1): ExTRI; PMID 19539733
- IL13 (interleukin 13): GEREDB; PMID 15495158
- IL12RB1 (interleukin 12 receptor subunit beta 1): ExTRI; PMID 11970994
- ADIPOQ (adiponectin, C1Q and collagen domain containing): ExTRI; PMID 17897790, 9566892
- BDKRB2 (bradykinin receptor B2): ExTRI; PMID 11747370
- RHO (rhodopsin): ExTRI; PMID 8939891
- FBXO32 (F-box protein 32): ExTRI; PMID 18599544
- SERPINH1 (serpin family H member 1): ExTRI; PMID 21244576
- IL12A (interleukin 12A): ExTRI, GEREDB; PMID 12421951, 17892401
- MIF (macrophage migration inhibitory factor): ExTRI; PMID 378418
- CRYAB (crystallin alpha B): ExTRI, NTNU curated; PMID 15020706
- BTK (Bruton tyrosine kinase): ExTRI; PMID 17082592
- CD2 (CD2 molecule): ExTRI; PMID 15495158
- CRYBB2 (crystallin beta B2): ExTRI; PMID 11747370
- NPRL3 (NPR3 like, GATOR1 complex subunit): ExTRI; PMID 11747370, 12149651
- CCR4 (C-C motif chemokine receptor 4): ExTRI; PMID 21244576
- G6PC2 (glucose-6-phosphatase catalytic subunit 2): Pavlidis2021; PMID 18753309
- COL27A1 (collagen type XXVII alpha 1 chain): ExTRI; PMID 19414009
- TSPOAP1 (TSPO associated protein 1): ExTRI; PMID 19476513
- SCG5 (secretogranin V): ExTRI; PMID 19223471
- IRF4 (interferon regulatory factor 4): Pavlidis2021; PMID 26278622
- COL11A2 (collagen type XI alpha 2 chain): ExTRI; PMID 19414009
- MAF1 (MAF1 negative regulator of RNA polymerase III): ExTRI; PMID 23898043
- PRB1 (proline rich protein BstNI subfamily 1): ExTRI; PMID 9347619
- IL12B (interleukin 12B): ExTRI, GEREDB; PMID 12421951, 17892401
- CS (citrate synthase): ExTRI; PMID 23898043
- CREBBP (CREB binding lysine acetyltransferase): ExTRI; PMID 19564345
